Candidate Homo sapiens genes, from OCR of the figure and alias matching: APP, PSEN2, TFF1, TAS2R64P, PSEN1, TAS2R62P

Caption: Schematic illustration of APP major cleavage pathways by secretase enzymes (adapted from [15]). In the amyloidogenic pathway of APP processing, β-site cleaving enzyme 1 (BACE1) or β-secretase initially cleaves APP to form the N-terminus of Aβ at the Asp+1 residue of the Aβ sequence. Two cleavage products are formed: a secreted ectodomain of APP termed sAPP-β and the membrane-bound C-terminal fragment β (CTF-β) or C99. The CTF-β fragment is cleaved by γ-secretase to produce the C-terminus of the Aβ peptide and an APP intracellular fragment (AICD). A majority of the Aβ peptides generated by γ-secretase end at amino acid 40 (Aβ40), and a small proportion end at amino acid 42 (Aβ42). Alternatively, in the non-amyloidogenic pathway of APP processing, APP cleavage by α-secretase occurs within the Aβ domain at Leu+17 and produces a secreted sAPP-α ectodomain, and a CTF-α or C83, which is then subsequently cleaved by γ-secretase to form the AICD and non-amyloidogenic three kDa fragment, P3. Created with BioRender.com
Paper: A Concise Review on Oxidative Stress-Mediated Ferroptosis and Cuproptosis in Alzheimer’s Disease. Xudong Huang, et al. Cells. 2023 May;12(10). PMC10216514, F3
Pathway figure: APP major cleavage pathways by secretase enzymes (adapted from [15])
